iWFL_1372: Transport Outer Membrane Porin
Organism: Escherichia coli W
21 reactions and 5 genes.

reaction | equation | compartment | EC | gene rule | PMID
3 Phospho D glycerate transport via diffusion extracellular to periplasm | 3-Phospho-D-glycerate [extracellular space] ⇌ 3-Phospho-D-glycerate [periplasm] | several | - | ariR or mak | -
Cisaconitat transport via diffusion extracellular to periplasm | Cis-Aconitate [extracellular space] ⇌ Cis-Aconitate [periplasm] | several | - | ariR or mak | -
Citrate transport via diffusion extracellular to periplasm | Isocitrate [extracellular space] ⇌ Isocitrate [periplasm] | several | - | ariR or mak | -
Aminoimidazole riboside transport via diffusion extracellular to periplasm | Aminoimidazole-riboside [extracellular space] ⇌ Aminoimidazole-riboside [periplasm] | several | - | ariR or mak | -
L cystine transport via diffusion extracellular to periplasm | L Cystine [extracellular space] ⇌ L Cystine [periplasm] | several | - | ariR or mak | -
Deoxyribose transport via diffusion extracellular to periplasm | Deoxyribose [extracellular space] ⇌ Deoxyribose [periplasm] | several | - | ariR or mak | -
AEP transport via diffusion extracellular to periplasm | 2-Aminoethylphosphonate [extracellular space] ⇌ 2-Aminoethylphosphonate [periplasm] | several | - | ariR or mak | -
Oxaloacetate transport via diffusion extracellular to periplasm | Oxaloacetate [extracellular space] ⇌ Oxaloacetate [periplasm] | several | 5.3.2.2 | ariR or mak | -
Tetrathionate transport via diffusion extracellular to periplasm | Tetrathionate [extracellular space] ⇌ Tetrathionate [periplasm] | several | - | ariR or mak | -
Salmochelin SX via diffusion extracellular to periplasm | Salmochelin-SX [extracellular space] ⇌ Salmochelin-SX [periplasm] | several | - | ariR or mak | -
D Tagatose transport via diffusion extracellular to periplasm | D-Tagatose [extracellular space] ⇌ D-Tagatose [periplasm] | several | - | ariR or mak | -
D Glycerate 2 phosphate transport via diffusion extracellular to periplasm | D-Glycerate 2-phosphate [extracellular space] ⇌ D-Glycerate 2-phosphate [periplasm] | several | - | ariR or mak | -
Formamide transport via diffusion extracellular to periplasm | Formamide [extracellular space] ⇌ Formamide [periplasm] | several | - | ariR or mak | -
Cellobiose transport transport via diffusion extracellular to periplasm | Cellobiose [extracellular space] ⇌ Cellobiose [periplasm] | several | - | ariR or ydgJ or mak | -
Cellobiose transport via permease | Cellobiose [periplasm] → Cellobiose [cytosol] | several | - | bcgH | -
Raffinose transport transport via diffusion extracellular to periplasm | Raffinose [extracellular space] ⇌ Raffinose [periplasm] | several | - | ariR or ydgJ or mak | -
3 hydroxyphenylacetic acid transport via diffusion extracellular to periplasm | 3 Hydroxyphenylacetic acid [extracellular space] ⇌ 3 Hydroxyphenylacetic acid [periplasm] | several | - | ariR or ydgJ or mak | -
D Galactosamine transport transport via diffusion extracellular to periplasm | D Galactosamine [extracellular space] ⇌ D Galactosamine [periplasm] | several | - | ariR or ydgJ or mak | -
Salicin transport transport via diffusion extracellular to periplasm | Salicin [extracellular space] ⇌ Salicin [periplasm] | several | - | ariR or ydgJ or mak | -
Salicin transport via permease | Salicin [periplasm] → Salicin [cytosol] | several | - | bcgH | -
Sucrose transport via permease | Sucrose [periplasm] → Sucrose [cytosol] | several | - | yeeX | -